A lipid-related gene of Arabidopsis thaliana (LIPID MAPS Proteome Database).

Biophysicochemical Properties: Kinetic parameters: KM=150 uM for ATP {ECO:0000269 PubMed:19073763};
Function: Peroxisomal adenine nucleotide transporter catalyzing the counterexchange of ATP with AMP. ATP is needed by reactions that generate acyl-CoA for peroxisomal fatty acid beta-oxidation during postgerminative growth. Required for the beta-oxidation reactions involved in auxin biosynthesis and for the conversion of seed-reserved triacylglycerols into sucrose that is necessary for growth before the onset of photosynthesis. {ECO:0000269 PubMed:19073762, ECO:0000269 PubMed:19073763}.
Similarity: Belongs to the mitochondrial carrier (TC 2.A.29) family. {ECO:0000305}.
Similarity: Contains 3 Solcar repeats. {ECO:0000255 PROSITE- ProRule:PRU00282}.
Subcellular Location: Peroxisome membrane {ECO:0000269 PubMed:19073762, ECO:0000269 PubMed:19073763}; Multi- pass membrane protein {ECO:0000269 PubMed:19073762, ECO:0000269 PubMed:19073763}.
Tissue Specificity: Expressed in stamens, pollen grains, seeds, leaves, cotyledons, roots, stems, flowers, hypocotyls and siliques. {ECO:0000269 PubMed:19073763}.
GO function: ADP transmembrane transporter activity (IDA); antiporter activity (IEA); ATP transmembrane transporter activity (IDA)
GO process: ADP transport (IDA); ATP transport (IDA); fatty acid beta-oxidation (IMP); indolebutyric acid metabolic process (IMP); seedling development (IGI)
GO component: integral component of membrane (IEA); peroxisome (IDA)
Domains: Mitochondrial carrier domain; Mitochondrial substrate/solute carrier

Together, these records describe PNC2, peroxisomal adenine nucleotide carrier 2 (Arabidopsis thaliana).